Relations of Homo sapiens RPIA in Recon X, through Pathway Commons
These relations were computed from reaction records, so a cited paper may support only one of the underlying steps.

RPIA catalyses a step that follows the step catalysed by ADA [PMID 6403048, 12072962, 12381379, 15016824, 15795708, 17006978]; AOC1 [PMID 6403048, 7040832, 10047787, 12072962, 15795708, 17006978]; CYP51A1 [PMID 7419607, 16756494]; GFUS [PMID 7419607, 16756494]; GPX3 [PMID 3619451, 6403048, 12072962, 15795708, 17006978]; GPX6 [PMID 3619451, 6403048, 12072962, 15795708, 17006978]; LPO [PMID 6403048, 9665099, 10600166, 10753880, 11013238, 12072962 and 2 more]; NUDT5 [PMID 10567213, 10722730, 12717453, 14988808, 17052728, 18462755 and 2 more]; PGD [PMID 3858849, 3932573, 3994686, 4382012, 8978909, 9920387 and 2 more]; PGM1; PRPS1; PRPS2; RBKS [PMID 14988808, 15234337, 17585908, 18560757]; RHBG [PMID 1417776, 6403048, 8595899, 10444453, 11024028, 12072962 and 5 more]; RPE [PMID 4382012, 13575411]; SLC12A1 [PMID 6403048, 7629105, 8640224, 10617769, 12072962, 12657561 and 3 more]; SLC12A4 [PMID 6403048, 8663127, 10187864, 10347194, 10600773, 12072962 and 4 more]; SLC12A6 [PMID 6403048, 8663127, 10187864, 10347194, 10600773, 12072962 and 4 more]; SLC12A7 [PMID 6403048, 8663127, 10187864, 10347194, 10600773, 12072962 and 4 more]; SLC24A2 [PMID 6403048, 9478004, 10484410, 10662833, 11294880, 12072962 and 4 more]; SLC9A1 [PMID 2536298, 2581505, 6403048, 7631746, 8199403, 8595899 and 5 more]; SLC9A2 [PMID 2536298, 2581505, 6403048, 7631746, 8199403, 8595899 and 5 more]; SLC9A3 [PMID 2536298, 2581505, 6403048, 7631746, 8199403, 8595899 and 5 more]; SOD3 [PMID 3476950, 6403048, 9228011, 12072962, 12126755, 15795708 and 1 more]; TKT [PMID 9357955, 14988808].
RPIA catalyses a step that follows the step catalysed by TKTL2.
RPIA catalyses a step that precedes the step catalysed by CYP51A1 [PMID 7419607, 16756494]; GFUS [PMID 7419607, 16756494]; GPX3 [PMID 3619451, 6403048, 12072962, 15795708, 17006978]; GPX6 [PMID 3619451, 6403048, 12072962, 15795708, 17006978]; LPO [PMID 6403048, 9665099, 10600166, 10753880, 11013238, 12072962 and 2 more]; PGM1; PRPS1 [PMID 4328836, 8253776, 14988808]; PRPS2 [PMID 4328836, 8253776, 14988808]; RHBG [PMID 1417776, 6403048, 8595899, 10444453, 11024028, 12072962 and 5 more]; RPE [PMID 4382012, 13575411]; SLC12A1 [PMID 6403048, 7629105, 8640224, 10617769, 12072962, 12657561 and 3 more]; SLC12A4 [PMID 6403048, 8663127, 10187864, 10347194, 10600773, 12072962 and 4 more]; SLC12A6 [PMID 6403048, 8663127, 10187864, 10347194, 10600773, 12072962 and 4 more]; SLC12A7 [PMID 6403048, 8663127, 10187864, 10347194, 10600773, 12072962 and 4 more]; SLC24A2 [PMID 6403048, 9478004, 10484410, 10662833, 11294880, 12072962 and 4 more]; SLC9A1 [PMID 2536298, 2581505, 6403048, 7631746, 8199403, 8595899 and 5 more]; SLC9A2 [PMID 2536298, 2581505, 6403048, 7631746, 8199403, 8595899 and 5 more]; SLC9A3 [PMID 2536298, 2581505, 6403048, 7631746, 8199403, 8595899 and 5 more]; TKT [PMID 8419340, 14988808]; TKTL2 [PMID 14988808].
RPIA controls consumption of 1,4-butanediammonium [PMID 6403048, 12072962, 15795708, 17006978]; 4-ammoniobutanal [PMID 6403048, 12072962, 15795708, 17006978]; ammonium [PMID 6403048, 12072962, 15795708, 17006978]; hydrogen peroxide [PMID 6403048, 12072962, 15795708, 17006978].
RPIA controls production of 1,4-butanediammonium [PMID 6403048, 12072962, 15795708, 17006978]; 4-ammoniobutanal [PMID 6403048, 12072962, 15795708, 17006978]; ammonium [PMID 6403048, 12072962, 15795708, 17006978]; hydrogen peroxide [PMID 6403048, 12072962, 15795708, 17006978].